AbrB regulon
Bacillus subtilis 168, DBTBS 4.1

Bi-functional; expressed during the transition state between vegetative growth and the onset of stationary phase and sporulation; acts as the Spo0A-AbrB circuit; also involved in catabolite repression.

Regulator gene: transcriptional regulator for transition state genes (AbrB-SurF)
Factor type: AbrB-SpoVT
Consensus sequence: WAWWTTTWCAAAAAAW, TGGNA
Positions: relative to the transcription start

Activated targets (5):
Operon argCJBD-carAB-argF
  - argC, N-acetylglutamate gamma-semialdehyde dehydrogenase: SigA promoter, O'Reilly M, et al. (1994): RG
- citB, aconitate hydratase (bifunctional aconitase): SigA promoter, site TTTACTTATGTATGATTTTGTTTTAATATGAAATTGTGAGAAAATTGTG at -35:+14, Kim HJ, et al. (2003): RG FT
- hpr: Strauch MA, et al. (1989): GS
Operon hut
  - hutP, transcriptional antiterminator: SigA promoter, site CAATTGAAACCGCTTCCAAAAAG at +199:+221, Fisher SH, et al. (1994): FT
Operon rbsRKDACB
  - rbsR, ribose operon repressor (LacI family, D-ribose): SigA promoter, site GAAATCTTCATCCATATTTGTGAAGACTTTGTCAAAAAAAGAGTGAAAACCTTAAATTTTTCAATTATATATACAAT at -133:-67, Strauch MA, et al. (1995): DB FT; SigA promoter, site CTATGTAAACGGTTACATAAACAAGGAGGAGCT at -4:+29, Strauch MA, et al. (1995): DB FT

Repressed targets (46):
- abrB, transcriptional regulator for transition state genes (AbrB-SurF): SigA promoter, site - at -43:-14;, 29:+1 CAAAATGATTGACGATTATTGGAAACCTTG Strauch MA, et al. (1989): GS FT
- aprE, serine alkaline protease (Ca(2+)-dependent subtilisin E): SigA promoter, site AAAATCATCTCAAAAAAATGGGTCTACTAAAATATTATTCCATCTATTACAATAAATTCACAGAATAGTCTTTTAAG at -59:+18, Ferrari E, et al. (1986): DB RG; Ferrari E, et al. (1988): Genetics and biotechnology of Bacilli, vol.2 pp.39-44: DP NB; Strauch MA, et al. (1989): GS FT; Ogura M, et al. (2003): DB RG
- comK, competence transcription factor (CTF): SigA promoter, site CATTAAATATCATTAAAAGATGATTTTATCTTAAATGTTAAAAAAACCTGTCGTTTTACAAAAACAGATGATAGATTATTAGTATAAATTTTGCAGAAAAAGGATGGAGGCCATAATATG at -81:+39, Hamoen LW, et al. (2003): FT; Hahn J, et al. (1994): DB
Operon dppABCDE
  - dppA, D-alanyl-aminopeptidase: SigA promoter, site TTTAATATAATTTGTTAGAATATTCATAATTTAG at -16:+18, Slack FJ, et al. (1991): FT DB
Operon yrhIJ
  - yrhI: Gustafsson MC, et al. (2001): RG
  - yrhJ
Operon sdpRI
  - yvbA: SigA promoter, Ellermeier CD, et al. (2006): DB RG
  - yvaZ
Operon ftsAZ
  - ftsA, cell-division protein essential for Z-ring assembly: site AATAAACATAAAATGTGAA at -1:+18, Strauch MA, et al. (1995): FT; site TTCTGTTGTTATTTTTTGTTACAC at +34:+57, Strauch MA, et al. (1995): FT
Operon kinB-kapB
  - kinB, two-component sensor potassium-binding histidine kinase: SigA promoter, site TTTTACTTCTAATATTTAGTGTTATAATA at -34:-6, Strauch MA, et al. (1995): FT
  - kapB, factor required for KinB signal transduction and activation of the phosphorelay to sporulation
Operon pbpE-racX
  - pbpE, penicillin-binding protein 4*: SigW promoter, site ATGTGATGGGTTAAAAAGGATCTCT at -84:-60, Strauch MA, et al. (1995): FT; SigW promoter, site GGATTTTTCAAAATATTTGAAACGTT at -52:-27, Strauch MA, et al. (1995): FT
  - racX, promiscuous aminoacid racemase (prefers arginine, lysine and ornithine)
- rok, repressor of comK: Hoa TT, et al. (2002): RG DB
Operon sboAX-albABCDEFG
  - sboA, subtilosin A: SigA promoter, Zheng G, et al. (2000): DB
- senS, transcriptional regulator (repressor of ScoC): McCready P, et al. (1993): DB RG
- sigH, RNA polymerase sigma-30 factor (sigma(H)): SigA promoter, site TGACGCTTTTTTGCCCAATACTGTATAATATTTCTATCTA at -35:+5, Zuber P, et al. (1988): Genetics and biotechnology of Bacilli, vol.2 pp.123-127: DB RG; Strauch MA, et al. (1995): FT
Operon sigW-ybbM
  - sigW, RNA polymerase ECF(extracytoplasmic function)-type sigma factor W: SigW promoter, site GAGGTTAGATAAATATGGAAATGATGA at +14:+41, Qian Q, et al. (2002): RG FT
  - ybbM
Operon sinIR
  - sinI, antagonist of SinR: SigA promoter, site TTTAATGGCAAATGACTTCCAGA at +24:+46, Strauch MA (1995): GS; Shafikhani SH, et al. (2002): PE FT; Shafikhani SH & Leighton T (2004): DB RG
- spo0E, negative regulatory phosphatase acting on Spo0A-P (sporulation): SigA promoter, site TATGTTTACAAATAAAGTATAATCTGTAATAATGC at -39:-5, Strauch MA, et al. (1989): GS FT
- spoVG, regulator required for spore cortex synthesis (stage V sporulation): SigH promoter, site TAACTATATCCTATTTTTTCAAAAAATATTTTAAAAACGAGCAGGATTTCAGAAAAAATCGTGGAATTGA at -75:-6, Zuber P & Losick R (1983): DB DP RG; Zuber P & Losick R (1987): DB RG RO; Zuber P, et al. (1988): Genetics and biotechnology of Bacilli, vol.2 pp.123-127: DB RG; Furbass R, et al. (1991): GS FT
Operon skf
  - ybcO: SigA promoter, Fujita M, et al. (2005): RG
- ycnK: Hamon MA, et al. (2004): AR RT-PCR
Operon yknWXYZ
  - yknW: SigW promoter, site GGTTTTTGGAAATTTATTAGAAAAACATGAAACTTTTTGATATCCT at -60:-15, Qian Q, et al. (2002): RG FT
- yoaW, biofilm forming exported protein: SigE promoter, Hamon MA, et al. (2004): AR RT-PCR
- yocH: SigA promoter, Hamon MA, et al. (2004): AR RT-PCR
Operon sdp
  - yvaW: Fujita M, et al. (2005): RG DB
  - yvaX
  - yvaY
Operon yvlABCD
  - yvlA, hypothetical protein: SigW promoter, site TTAAAATCCAATTTCCGTAAATCGG at -79:-55, Qian Q, et al. (2002): RG FT
  - yvlB, conserved protein of unknown function, stress-related
  - yvlC, membrane associated phage-like stress regulator, nisin resistance
  - yvlD, putative integral phage holin-like membrane protein
Operon yvqIHGFEC
  - yvqI: site AATCAATCTCTGATTCGTTTTGCATATCTTCCAACTTGTATAAGATGAAGA at -50:+1, Hamon MA, et al. (2004): AR RT-PCR; Jordan S, et al. (2007): FT,RG
  - yvqH
  - yvqG
  - yvqF
  - yvqE
  - yvqC
Operon yxaAB
  - yxaA: site TTTTTATTTAAATTTTTACCATATTGCATGGTATGTATTTCCAGATCA at -68:-21, Nagorska K, et al. (2008): DB RG FT
  - yxaB, putative exopolysaccharide pyruvyl transferase (biofilm formation)
Operon yxbBA-yxnB-asnH-yxaM
  - yxbB, putative S-adenosylmethionine-dependent methyltransferase: Hamon MA, et al. (2004): AR RT-PCR
Operon yxbCD
  - yxbC, hypothetical protein: Hamon MA, et al. (2004): AR RT-PCR
  - yxbD, putative N-acetyltransferase
- yxzE, putative bacteriocin: SigW promoter, site TCATCCGTATAACAGATATGGTGAAAAAAGGGAGTGACGCGA at -17:+25, Qian Q, et al. (2002): RG FT
